dihydroconiferyl alcohol biosynthesis

Organisms with evidence: Pinus taeda
Source: MetaCyc

Reactions in order:
1. H+ + coniferaldehyde + NADPH => dihydroconiferyl aldehyde + NADP+ (RXN-10709)
   enzyme: phenylpropenal double-bond reductase, gene not recorded
   enzyme: phenylpropenal double-bond reductase [Pinus taeda], encoded by PPDBR (PPDBR)
2. H+ + dihydroconiferyl aldehyde + NADPH => dihydroconiferyl alcohol + NADP+ (RXN-10710)
   no enzyme is linked to this step in the database

Genes (1): PPDBR

Identifier: PWY-6302
Synonyms: dihydroconiferyl aldehyde biosynthesis
Pathway class: Lignin Biosynthesis
Linked pathways: dihydroconiferyl alcohol -> monolignol glucosides biosynthesis; coniferaldehyde -> capsiconiate biosynthesis -> phenylpropanoid biosynthesis
Expected taxonomic range: Tracheophyta
